Organism: Shewanella loihica (strain ATCC BAA-1088 / PV-4)

Member: Cysteine desulfurase IscS, gene iscS (Shew_2317), UniProt A3QFD5, EC 2.8.1.7
  (sulfur carrier)-H + L-cysteine = (sulfur carrier)-SH + L-alanine [RHEA:43892]
  Cofactors: pyridoxal 5'-phosphate
  Location: Cytoplasm
  Evidence for the pathway: by sequence model

Pathway: iron-sulfur cluster biosynthesis (cofactor biosynthesis) in Shewanella loihica (strain ATCC BAA-1088 / PV-4).
